abietinol,[reduced NADPH---hemoprotein reductase]:oxygen oxidoreductase (18-hydroxylating)
KEGG reaction R06354

Equation
Abietinol + [Reduced NADPH---hemoprotein reductase] + Oxygen <=> Abietal + [Oxidized NADPH---hemoprotein reductase] + 2 H2O

Compounds
H2O (C00001, H2O)
Oxygen (C00007, O2)
[Reduced NADPH---hemoprotein reductase] (C03024)
[Oxidized NADPH---hemoprotein reductase] (C03161)
Abietinol (C11882, C20H32O)
Abietal (C11887, C20H30O)

Substrate-product pairs
Abietinol / Abietal (RC00893)

Pathways
Diterpenoid biosynthesis (map00904)
Metabolic pathways (map01100)
Biosynthesis of secondary metabolites (map01110)

Enzymes
abieta-7,13-dien-18-ol hydroxylase (EC 1.14.14.145)

Orthologs
abieta-7,13-dien-18-ol hydroxylase (CYP720B, PTAO, K14040)

Cross-references
RHEA: 26224
